Pathway: tetrahydrofolate interconversion
Organism: Acinetobacter baumannii (strain SDF)

Class: One-carbon metabolism

Member: Serine hydroxymethyltransferase, gene glyA (ABSDF1459), UniProt B0VLF5, EC 2.1.2.1
  (6R)-5,10-methylene-5,6,7,8-tetrahydrofolate + glycine + H2O = (6S)-5,6,7,8-tetrahydrofolate + L-serine [RHEA:15481]
  Cofactors: pyridoxal 5'-phosphate
  Location: Cytoplasm
  Evidence for the pathway: by sequence model
